dichlorodiaporthin biosynthetic gene cluster (FunBGCs FBGC00565)

Organism: Penicillium nalgiovense IBT 13039
Core enzymes: NR-PKS

Genes, in cluster order
- ngvE (PENNAL_c0009G11320; OQE91609.1): FAD-dependent halogenase NgvE
- ngvB (PENNAL_c0009G03556; OQE91435.1): metallo-beta-lactamase-like thioesterase NgvB
- ngvA (PENNAL_c0009G06931; OQE91456.1): polyketide synthase NgvA
- PENNAL_c0009G06102 (OQE91512.1): transcription factor PENNAL_c0009G06102
- PENNAL_c0009G02208 (OQE91467.1): transcription factor PENNAL_c0009G02208
- ngvD (PENNAL_c0009G01513; OQE91616.1): FAD-linked oxidoreductase NgvD
- ngvC (PENNAL_c0009G07668; OQE91382.1): short-chain dehydrogenase/reductase NgvC
- ngvF (PENNAL_c0009G02437; OQE91620.1): methyltransferase NgvF

References: PMID 33957045, doi:10.1021/jacs.1c02868